Relations of Homo sapiens ADA in KEGG, through Pathway Commons
These relations were computed from reaction records, so a cited paper may support only one of the underlying steps.

ADA catalyses a step that follows the step catalysed by AOC1; DDO; KYAT3; NIT2.
ADA catalyses a step that precedes the step catalysed by GLDC.